Regulon: soxR regulon
Species: Escherichia coli str. K-12 substr. MG1655
Database: Abasy Atlas
Regulator gene: b4063, DNA-binding transcriptional dual regulator SoxR

Activated targets (7):
- yjcB (b4060), predicted inner membrane protein: weak evidence
- fumC (b1611), fumarase C monomer: strong evidence
- tyrA (b2600), TyrA: weak evidence
- yrbL (b3207), predicted protein: weak evidence
- aroF (b2601), AroF: weak evidence
- sodA (b3908), SodA: weak evidence
- soxS (b4062), SoxS DNA-binding transcriptional dual regulator: strong evidence

Repressed targets (1):
- soxR (b4063), SoxR DNA-binding transcriptional dual regulator: strong evidence
